RbsR - Vibrionales
Vibrionales, RegPrecise 3

Biological process: Ribose utilization
Effector: Ribose
Regulator family: LacI
Regulator type: Transcription factor
Regulation mode: repressor
Genomes: Vibrio vulnificus CMCP6 (6 genes); Vibrio parahaemolyticus RIMD 2210633 (6 genes); Vibrio cholerae O1 biovar eltor str. N16961 (6 genes); Photobacterium profundum SS9 (6 genes); Vibrio fischeri ES114 (6 genes); Vibrio angustum S14 (6 genes); Vibrio salmonicida LFI1238 (6 genes); Vibrio shilonii AK1 (6 genes); Vibrio splendidus LGP32 (6 genes); Vibrio harveyi ATCC BAA-1116 (6 genes)
Most common sites: TCATCGAAACGTTTCGATGA, CCATCGAAACGTTTCGATGA, TCATCGAAACGTTTCGATGT, TTACGCAAACGTTTCGATGA, CTATCGAAACGTTTCGATGG, GCATCGAAACGTTTCGATGA

Regulated gene orthologs, most conserved first:
- rbsD (D-ribose pyranase (D-ribose mutarotase) (EC 5.5.1.n1)): 10 of 10 genomes (VV20061, VPA1087, VCA0127, PBPRB1556, VF_1444, VAS14_09005, VSAL_I1372, VSAK1_16182, VS_II0940, VIBHAR_06146)
- rbsA (Ribose ABC transport system, ATP-binding protein RbsA (TC 3.A.1.2.1)): 10 of 10 genomes (VV20062, VPA1086, VCA0128, PBPRB1557, VF_1445, VAS14_09010, VSAL_I1371, VSAK1_16177, VS_II0941, VIBHAR_06145)
- rbsC (Ribose ABC transport system, permease protein RbsC (TC 3.A.1.2.1)): 10 of 10 genomes (VV20063, VPA1085, VCA0129, PBPRB1558, VF_1446, VAS14_09015, VSAL_I1370, VSAK1_16172, VS_II0942, VIBHAR_06144)
- rbsB (Ribose ABC transport system, periplasmic ribose-binding protein RbsB (TC 3.A.1.2.1)): 10 of 10 genomes (VV20064, VPA1084, VCA0130, PBPRB1559, VF_1447, VAS14_09020, VSAL_I1369, VSAK1_16167, VS_II0943, VIBHAR_06143)
- rbsK (Ribokinase (EC 2.7.1.15)): 10 of 10 genomes (VV20065, VPA1083, VCA0131, PBPRB1560, VF_1448, VAS14_09025, VSAL_I1368, VSAK1_16162, VS_II0944, VIBHAR_06142)
- rbsR (Transcriptional repressor of ribose utilization, LacI family): 10 of 10 genomes (VV20066, VPA1082, VCA0132, PBPRB1561, VF_1449, VAS14_09030, VSAL_I1367, VSAK1_16157, VS_II0945, VIBHAR_06141)
